MNXR195198: homoserine O-succinyltransferase

Reaction: succinyl-CoA (MNXM1104774) + H(+) (MNXM1) + D-homoserine (MNXM48532) = O-Succinyl-D-homoserine (MNXM1133080) + CoA (MNXM727276)
Mass and charge balanced.
Compounds:
- succinyl-CoA (MNXM1104774; chebi:57292), C25H35N7O19P3S, charge -5, SMILES CC(C)(COP(=O)([O-])OP(=O)([O-])OC[C@H]1O[C@@H](N2C=NC3=C2N=CN=C3N)[C@H](O)[C@@H]1OP(=O)([O-])[O-])[C@@H](O)C(=O)NCCC(=O)NCCSC(=O)CCC(=O)[O-]
- H(+) (MNXM1; mnx:PROTON), H, charge 1, SMILES [H+]
- D-homoserine (MNXM48532; chebi:143081), C4H9NO3, charge 0, SMILES [NH3+][C@H](CCO)C(=O)[O-]
- O-Succinyl-D-homoserine (MNXM1133080; sabiorkM:32172), C8H13NO6, charge 0, SMILES N[C@H](CCOC(=O)CCC(=O)O)C(=O)O
- CoA (MNXM727276; chebi:57287), C21H32N7O16P3S, charge -4, SMILES CC(C)(COP(=O)([O-])OP(=O)([O-])OC[C@H]1O[C@@H](N2C=NC3=C2N=CN=C3N)[C@H](O)[C@@H]1OP(=O)([O-])[O-])[C@@H](O)C(=O)NCCC(=O)NCCS
EC numbers: 2.3.1.46 (homoserine O-succinyltransferase)

The same reaction in each source database:
- SABIO-RK 15814: Succinyl-CoA + D-Homoserine = Coenzyme A + O-Succinyl-D-homoserine
